Regulon: TtrR regulon
Species: Haemophilus somnus 2336
Database: RegPrecise 3
Biological process: Tetrathionate reduction
Effector: Tetrathionate
Regulator family: LuxR
Regulator locus tag: HSM_1379
Regulog: TtrR - Pasteurellales
Regulator type: Transcription factor
Regulation mode: activator
Size: 5 genes in 2 operons
Method: comparative genomics reconstruction; positions are relative to the first gene's start codon

Regulated operons:
- ttrB-ttrC-ttrA. Site: TTTTATGTGGAAAACCACAATGGT at -179 (score 6.4). Genes: ttrB (HSM_1377): Tetrathionate reductase subunit B; ttrC (HSM_1376): Tetrathionate reductase subunit C; ttrA (HSM_1375): Tetrathionate reductase subunit A.
- ttrS-ttrR. Site: ACCATTGTGGTTTTCCACATAAAA at -96 (score 6.4). Genes: ttrS (HSM_1378): Tetrathionate reduction sensor protein TtrS; ttrR (HSM_1379): Tetrathionate reduction response regulator protein TtrR, LuxR family.
